Curated chemical-gene interactions, Comparative Toxicogenomics Database
Organism: Homo sapiens

The compound binds to protein:
- ALB, KLRB1, TF (PMID 21429825)

The compound results in decreased phosphorylation of protein:
- MAPK1, MAPK3 (PMID 24026617)

The compound results in decreased activity of protein:
- MMP2, MMP9 (PMID 22583413)

The compound results in increased abundance of promoter modified form:
- VEGFA (PMID 24839939)

Interactions in context:
- the compound results in decreased expression of and results in decreased phosphorylation of MAPK1 protein (PMID 24839939)
- the compound results in decreased expression of and results in decreased phosphorylation of MAPK3 protein (PMID 24839939)

Effects on cell and tissue processes:
- [Niclosamide co-treated with the compound] results in increased activation of cysteine-type endopeptidase activity involved in apoptotic process, in MCF-7 Cells, Neoplastic Stem Cells (PMID 26234907)
- [[Niclosamide co-treated with the compound] results in increased activation of cysteine-type endopeptidase activity involved in apoptotic process] which results in increased cleavage of KRT18 protein, in MCF-7 Cells, Neoplastic Stem Cells (PMID 26234907)
- the compound results in increased apoptotic chromosome condensation, in MCF-7 Cells, Neoplastic Stem Cells (PMID 26234907)
- Niclosamide promotes the reaction [the compound results in increased apoptotic chromosome condensation], in MCF-7 Cells, Neoplastic Stem Cells (PMID 26234907)
- the compound results in increased apoptotic DNA fragmentation, in HeLa Cells (PMID 22717722)
- the compound results in increased apoptotic process, in Breast, Cell Line, Tumor (PMID 24549332)
- the compound results in increased cell death, in HeLa Cells (PMID 22717722)
- the compound results in increased cell death, in Prostate, Cell Line, Tumor (PMID 22717722)
- the compound results in increased cell death, in Colon, Cell Line, Tumor (PMID 22717722)
- the compound results in decreased cell population proliferation, in Breast, Cell Line, Tumor (PMID 24549332)
- the compound results in decreased cell population proliferation, in Ovary, Cell Line, Tumor (PMID 24549332)
- the compound results in decreased cell population proliferation, in HeLa Cells (PMID 24549332)
- the compound results in decreased cell population proliferation, in Lung, Cell Line, Tumor (PMID 24549332)
- the compound results in decreased cell population proliferation, in MCF-7 Cells (PMID 24549332)
- the compound results in decreased cell population proliferation, in HL-60 Cells (PMID 24549332)
- the compound results in decreased cell population proliferation, in Colon, Cell Line, Tumor (PMID 24549332)
- the compound results in decreased cell population proliferation, in B-Lymphocytes, Cell Line, Tumor (PMID 24549332)
- the compound results in decreased cell population proliferation, in Head, Cell Line, Tumor (PMID 24549332)
- the compound results in increased cellular response to DNA damage stimulus, in Breast, Cell Line, Tumor (PMID 24549332)
- the compound results in increased negative regulation of mitotic cell cycle, in Breast, Cell Line, Tumor (PMID 24549332)
- the compound results in increased negative regulation of mitotic cell cycle, in Melanocytes, Cell Line, Tumor (PMID 31401089)
- the compound results in decreased positive regulation of angiogenesis, in Human Umbilical Vein Endothelial Cells (PMID 24026617, 24839939)
- the compound results in increased positive regulation of apoptotic process, in HeLa Cells (PMID 24026617)
- the compound results in increased positive regulation of apoptotic process, in Human Umbilical Vein Endothelial Cells (PMID 24026617, 24839939)
- the compound results in increased positive regulation of cell death, in Hep G2 Cells (PMID 22354161, 24839939)
- the compound results in increased positive regulation of cell death, in HCT116 Cells (PMID 24839939)
- the compound results in increased positive regulation of cell death, in Pancreas, Cell Line, Tumor (PMID 24839939)
- the compound results in increased positive regulation of cell death, in MCF-7 Cells (PMID 24839939)
- the compound results in increased positive regulation of cell death, in Liver, Cell Line (PMID 24839939)
- the compound results in increased positive regulation of cell death, in Nasopharynx, Epithelium, Cell Line, Transformed (PMID 24839939)
- the compound results in increased positive regulation of cell death, in HeLa Cells (PMID 22354161)
- the compound results in increased positive regulation of cell death, in Larynx, Epithelial Cells, Cell Line, Tumor (PMID 22354161)
- the compound results in increased positive regulation of cell death, in Skin, Epithelial Cells, Cell Line, Tumor (PMID 22354161)
- the compound results in increased positive regulation of cell death, in MCF-7 Cells, Neoplastic Stem Cells (PMID 26234907)
- Niclosamide promotes the reaction [the compound results in increased positive regulation of cell death], in MCF-7 Cells, Neoplastic Stem Cells (PMID 26234907)
- the compound results in decreased positive regulation of endothelial cell migration, in Human Umbilical Vein Endothelial Cells (PMID 24026617, 24839939)
- the compound results in decreased positive regulation of ERK1 and ERK2 cascade, in Human Umbilical Vein Endothelial Cells (PMID 24026617, 24839939)
- the compound results in decreased positive regulation of ERK1 and ERK2 cascade, in HeLa Cells (PMID 24026617, 24839939)
- the compound results in increased positive regulation of melanin biosynthetic process, in Melanocytes, Cell Line, Tumor (PMID 31401089)
- the compound results in decreased positive regulation of protein kinase B signaling, in Human Umbilical Vein Endothelial Cells (PMID 24026617, 24839939)
- the compound results in decreased positive regulation of protein kinase B signaling, in HeLa Cells (PMID 24026617, 24839939)
- the compound results in decreased positive regulation of reactive oxygen species biosynthetic process, in Human Umbilical Vein Endothelial Cells (PMID 24026617)
- the compound results in decreased positive regulation of reactive oxygen species biosynthetic process, in HeLa Cells (PMID 24026617)
- the compound results in increased positive regulation of reactive oxygen species biosynthetic process, in HeLa Cells (PMID 24839939)
- the compound results in increased positive regulation of reactive oxygen species biosynthetic process, in Human Umbilical Vein Endothelial Cells (PMID 24839939)
- the compound results in increased positive regulation of superoxide anion generation, in Melanocytes, Cell Line, Tumor (PMID 31401089)
- the compound results in increased reactive oxygen species biosynthetic process, in Breast, Cell Line, Tumor (PMID 24549332)

Compound: Coordination Complexes (MeSH D056831)
